EC 4.2.3.54: (-)-endo-alpha-bergamotene synthase [(2Z,6Z)-farnesyl diphosphate cyclizing] (BRENDA)
Reaction: (2Z,6Z)-farnesyl diphosphate = (-)-endo-alpha-bergamotene + diphosphate
Class: Lyases > Carbon-oxygen lyases > Acting on phosphates
Synonyms: SBS
MetaCyc pathways: bergamotene biosynthesis II

Protein:
- SBS (B8XA41); Solanum habrochaites [Sallaud 2009]

Reaction and mechanism:
- (2Z,6Z)-farnesyl diphosphate = (-)-endo-alpha-bergamotene + diphosphate (following dephosphorylation of (2Z,6Z)-farnesyl diphosphate, the (2Z,6Z)-farnesyl carbocation is converted to either the (6R)- or the (6S)-bisabolyl cations depending on the stereochemistry of the 6,1 closure. The (6R)-bisabolyl cation will then lead to the formation of (+)-alpha-santalene, while the (6S)-bisabolyl cation will give rise to (-)-endo-alpha-bergamotene and (+)-endo-beta-bergamotene. Small amounts of (-)-epi-beta-santalene are also formed from the (6R)-bisabolyl cation and small amounts of (-)-exo-alpha-bergamotene are formed from the (6S)-bisabolyl cation); Solanum habrochaites [Sallaud 2009]

Natural substrates and products:
- (2Z,6Z)-farnesyl diphosphate -> (-)-endo-alpha-bergamotene + diphosphate (sesquiterpene biosynthesis); Solanum habrochaites [Sallaud 2009]

Substrates and products:
- the enzyme is able to use neryl diphosphate and transform it into a product whose mass spectrum matches that of alphs-terpineol; Solanum habrochaites [Sallaud 2009]
- (2Z,6Z)-farnesyl diphosphate -> (-)-endo-alpha-bergamotene + diphosphate (because (2Z,6Z)-farnesyl diphosphate is not commercially available, in vitro enzymatic assays with both (2Z,6Z)-farnesyl diphosphate synthase and and SBS recombinant proteins are conducted using isopentenyl diphosphate and dimethylallyl diphosphate as substrates. No activity with geranyl diphosphate, (2E,6E)-farnesyl diphosphate, and (2E,6E,10E)-geranylgeranyl diphosphate. Multiproduct cyclization pathway for the cyclization of (2Z,6Z)-farnesyl diphosphate to class II sesquiterpenes by SBS: following dephosphorylation of (2Z,6Z)-farnesyl diphosphate, the Z,Z-farnesyl carbocation is converted to either the (6R)- or the (6S)-bisabolyl cations depending on the stereochemistry of the 6,1 closure. The (6R)-bisabolyl cation will then lead to the formation of (+)-alpha-santalene and (-)-epi-beta-santalene, while the (6S)-bisabolyl cation will give rise to (-)-exo-alpha-bergamotene, (-)-endo-alpha-bergamotene, and (+)-endo-beta-bergamotene); Solanum habrochaites [Sallaud 2009]

Source tissue:
- leaf; Solanum habrochaites [Sallaud 2009]

Cloning:
- cloned in a bacterial expression vector with a polyhistidine tag located at the C-terminus of the protein. Expression of Z,Z-farnesyl diphosphate synthase and SBS in tobacco trichomes leads to the production of tomato class II sesquiterpenes; Solanum habrochaites [Sallaud 2009]

Names used:
- SBS; Solanum habrochaites [Sallaud 2009]

References:
[Sallaud 2009] Sallaud, C.; Rontein, D.; Onillon, S.; Jabe, F.; Duffé, P.; Giacalone, C.; Thoraval, S.; Escoffier, C.; Herbette, G.; Leonhardt, N.; Causse, M.; Tissier, A. A novel pathway for sesquiterpene biosynthesis from Z,Z-farnesyl pyrophosphate in the wild tomato Solanum habrochaites (2009), Plant Cell, 21, 301-317.